Text mining of the figure suggests these Homo sapiens genes: CD9, CD81, CD82, CD63, CD86, GAPDH, CD47, TSG101

Caption: Biosynthesis and architecture of exosomes. Exosomes are formed within multivesicular endosomes via the ESCRT pathway and then released. They have a complex structure containing multiple marker proteins, nucleic acids, lipid rafts and cytoskeletal proteins
Paper: Engineering exosomes for Alzheimer's disease: Multi‐target therapeutic strategies from pathogenesis to clinical translation. Yuehan Zhang, et al. Clin Transl Med. 2025 Dec;15(12). PMC12706182, F1
Pathway figure: Biosynthesis and architecture of exosomes
